Pathway: GMP biosynthesis
Organism: Thermus thermophilus (strain ATCC BAA-163 / DSM 7039 / HB27)

Class: Purine metabolism

Sub-pathway: GMP from XMP (L-Gln route)
Step 1 of 1: GMP synthase [glutamine-hydrolyzing], gene guaA (TT_C1187), UniProt Q72IE5, EC 6.3.5.2
  XMP + L-glutamine + ATP + H2O = GMP + L-glutamate + AMP + diphosphate + 2 H(+) [RHEA:11680]
  Evidence for the pathway: by sequence model
